Curated chemical-gene interactions, Comparative Toxicogenomics Database (part 2 of 4)
Organism: Homo sapiens

- the compound inhibits the reaction [Benzo(a)pyrene results in increased activity of CYP1A1 protein] (PMID 19202560)
- the compound inhibits the reaction [1,2,5,6-dibenzanthracene results in increased activity of CYP1A2 protein] (PMID 19362136)
- the compound inhibits the reaction [anthracene results in increased activity of CYP1A2 protein] (PMID 19362136)
- the compound inhibits the reaction [Benzo(a)pyrene results in increased activity of CYP1A2 protein] (PMID 19202560)
- [the compound results in increased activity of NFE2L2 protein] which results in increased expression of CYP2A6 mRNA (PMID 20887713)
- the compound inhibits the reaction [ginkgolide B results in increased expression of CYP3A4 mRNA] (PMID 26775663)
- the compound inhibits the reaction [Rifampin results in increased expression of CYP3A4] (PMID 23153560)
- the compound inhibits the reaction [bisphenol A results in increased expression of DDIT3 protein] (PMID 36670177)
- the compound promotes the reaction [Arsenic Trioxide results in increased expression of DDIT3 protein] (PMID 22922937)
- DES protein binds to the compound (PMID 21838287)
- the compound inhibits the reaction [bisphenol A results in increased expression of DGAT1 mRNA] (PMID 36670177)
- the compound inhibits the reaction [Estradiol results in increased expression of DNMT1 mRNA] (PMID 30684530)
- the compound inhibits the reaction [Genistein results in increased expression of DNMT1 mRNA] (PMID 30684530)
- the compound inhibits the reaction [Estradiol results in increased expression of DNMT3B mRNA] (PMID 30684530)
- the compound promotes the reaction [Arsenic Trioxide results in increased expression of EIF2AK3 protein modified form] (PMID 22922937)
- the compound inhibits the reaction [bisphenol A results in increased phosphorylation of EIF2S1 protein] (PMID 36670177)
- the compound promotes the reaction [Arsenic Trioxide results in increased expression of EIF2S1 protein modified form] (PMID 22922937)
- EIF5A protein binds to the compound (PMID 21838287)
- the compound promotes the reaction [NFE2L2 protein binds to EPHX1 enhancer] (PMID 24704207)
- ESR1 mutant form promotes the reaction [3,3'-diindolylmethane promotes the reaction [the compound results in increased expression of HMOX1 mRNA]] (PMID 23583297)
- the compound inhibits the reaction [bisphenol A results in increased expression of FASN mRNA] (PMID 36670177)
- alpha-methylepinine promotes the reaction [the compound results in increased expression of GCLC mRNA] (PMID 21871945)
- NFE2L2 mutant form inhibits the reaction [the compound results in increased expression of GCLC mRNA] (PMID 22807314)
- the compound promotes the reaction [alpha-methylepinine results in increased expression of GCLC mRNA] (PMID 21871945)
- the compound promotes the reaction [Cisplatin results in increased expression of GCLC mRNA] (PMID 28959534)
- NFE2L2 protein affects the reaction [the compound results in increased expression of GCLM protein] (PMID 35227738)
- the compound inhibits the reaction [Pyruvaldehyde results in decreased expression of GLO1 protein] (PMID 25933243)
- 2-(4-morpholinyl)-8-phenyl-4H-1-benzopyran-4-one inhibits the reaction [the compound results in increased expression of GSTA1 mRNA] (PMID 15090468)
- SN50 peptide inhibits the reaction [the compound results in increased expression of GSTA1 mRNA] (PMID 15090468)
- GSTM1 gene polymorphism affects the susceptibility to the compound (PMID 15623468)
- GSTM1 protein affects the metabolism of the compound (PMID 7826396)
- the compound inhibits the reaction [alpha-methylepinine results in increased expression of GSTM1 mRNA] (PMID 21871945)
- GSTP1 protein affects the metabolism of the compound (PMID 7826396)
- GSTP1 protein binds to the compound (PMID 21838287)
- H2AC1 protein binds to the compound (PMID 21838287)
- the compound inhibits the reaction [Estradiol results in increased expression of HDAC1 mRNA] (PMID 30684530)
- [Genistein co-treated with the compound] results in decreased expression of HDAC2 mRNA (PMID 29899271)
- [Genistein co-treated with the compound] results in decreased expression of HDAC3 mRNA (PMID 29899271)
- the compound inhibits the reaction [Estradiol results in increased expression of HDAC6 mRNA] (PMID 30684530)
- the compound inhibits the reaction [Genistein results in increased expression of HDAC6 mRNA] (PMID 30684530)
- 2-(4-morpholinyl)-8-phenyl-4H-1-benzopyran-4-one inhibits the reaction [the compound results in increased expression of HMOX1 protein] (PMID 22019695, 30965051)
- 3,3'-diindolylmethane promotes the reaction [the compound results in increased expression of HMOX1 mRNA] (PMID 23583297)
- Acetylcysteine inhibits the reaction [the compound results in increased expression of HMOX1 protein] (PMID 22019695, 30965051)
- cyanoginosin LR promotes the reaction [the compound results in increased expression of HMOX1 protein] (PMID 20600217)
- Deferoxamine inhibits the reaction [the compound results in increased expression of HMOX1 mRNA] (PMID 26945724)
- Estradiol inhibits the reaction [the compound results in increased expression of HMOX1 mRNA] (PMID 23583297)
- ferrous sulfate inhibits the reaction [Deferoxamine inhibits the reaction [the compound results in increased expression of HMOX1 mRNA]] (PMID 26945724)
- NFE2L2 mutant form inhibits the reaction [the compound results in increased expression of HMOX1 protein] (PMID 20600217)
- NFE2L2 protein affects the reaction [the compound results in increased expression of HMOX1] (PMID 22019695)
- NFE2L2 protein affects the reaction [the compound results in increased expression of HMOX1 protein] (PMID 28790194, 30965051)
- Reactive Oxygen Species affects the reaction [the compound promotes the reaction [NFE2L2 protein results in increased expression of HMOX1 protein]] (PMID 22019695)
- [the compound co-treated with Cadmium] results in increased expression of HMOX1 mRNA (PMID 31035011)
- the compound metabolite promotes the reaction [[Tobacco Smoke Pollution co-treated with Particulate Matter] results in increased expression of HMOX1 mRNA] (PMID 32387680)
- the compound promotes the reaction [NFE2L2 protein results in increased expression of HMOX1 protein] (PMID 22019695)
- the compound promotes the reaction [[Tobacco Smoke Pollution co-treated with Particulate Matter] results in increased expression of HMOX1 mRNA] (PMID 32387680)
- the compound results in increased expression of and results in increased activity of HMOX1 protein (PMID 30965051)
- Tetrachlorodibenzodioxin promotes the reaction [the compound results in increased expression of HMOX1 mRNA] (PMID 23583297)
- HNRNPF protein binds to the compound (PMID 21838287)
- HNRNPH1 protein binds to the compound (PMID 21838287)
- HNRNPK protein binds to the compound (PMID 21838287)
- [HSD11B1 protein results in increased activity of Cortisone] inhibits the reaction [the compound results in increased activity of NFE2L2 protein] (PMID 22606287)
- [Mifepristone binds to and results in decreased activity of NR3C1 protein] inhibits the reaction [[HSD11B1 protein results in increased activity of Cortisone] inhibits the reaction [the compound results in increased activity of NFE2L2 protein]] (PMID 22606287)
- the compound promotes the reaction [Arsenic Trioxide results in increased expression of HSP90AA1 protein] (PMID 22922937)
- HSPA1L protein binds to the compound (PMID 21838287)
- HSPA4 protein binds to the compound (PMID 21838287)
- HSPA9 protein binds to the compound (PMID 21838287)
- HSPD1 protein binds to the compound (PMID 21838287)
- the compound inhibits the reaction [IL1B protein results in increased expression of ICAM1 protein] (PMID 35724838)
- the compound inhibits the reaction [Lipopolysaccharides results in increased expression of ICAM1 protein] (PMID 16890772)
- the compound inhibits the reaction [TNF protein results in increased expression of ICAM1 mRNA] (PMID 33894213)
- the compound inhibits the reaction [TNF protein results in increased expression of ICAM1 protein] (PMID 33894213, 35724838)
- NFE2L2 protein affects the reaction [the compound inhibits the reaction [Lipopolysaccharides results in increased expression of IL12B protein]] (PMID 16890772)
- the compound inhibits the reaction [Lipopolysaccharides results in increased expression of IL12B protein] (PMID 16890772)
- [Eugenol results in increased activity of the compound] which results in decreased expression of IL1B (PMID 21382956)
- the compound inhibits the reaction [IL1B protein affects the localization of NFKBIA protein] (PMID 35724838)
- the compound inhibits the reaction [IL1B protein affects the localization of RELA protein] (PMID 35724838)
- the compound inhibits the reaction [IL1B protein results in increased expression of TNFAIP3 protein] (PMID 35724838)
- the compound inhibits the reaction [macrophage stimulatory lipopeptide 2 results in increased secretion of IL1B protein] (PMID 30965051)
- the compound inhibits the reaction [[Tobacco Smoke Pollution co-treated with Particulate Matter] results in increased expression of IL1B mRNA] (PMID 32387680)
- the compound inhibits the reaction [Vehicle Emissions analog results in increased expression of IL1B protein] (PMID 16905640)
- the compound metabolite inhibits the reaction [[Tobacco Smoke Pollution co-treated with Particulate Matter] results in increased expression of IL1B mRNA] (PMID 32387680)
- [the compound results in increased activity of Eugenol] which results in decreased expression of IL1B (PMID 21382956)
- tin protoporphyrin IX inhibits the reaction [the compound inhibits the reaction [macrophage stimulatory lipopeptide 2 results in increased secretion of IL1B protein]] (PMID 30965051)
- the compound inhibits the reaction [2,2',4,4'-tetrabromodiphenyl ether results in increased secretion of IL6 protein] (PMID 25305463)
- the compound inhibits the reaction [Cadmium Chloride results in increased expression of and results in increased secretion of IL6 protein] (PMID 35122928)
- the compound inhibits the reaction [Norepinephrine results in increased expression of and results in increased secretion of IL6 protein] (PMID 18636164)
- the compound inhibits the reaction [[Tobacco Smoke Pollution co-treated with Particulate Matter] results in increased expression of and results in increased secretion of IL6 protein] (PMID 32387680)
- the compound inhibits the reaction [[Tobacco Smoke Pollution co-treated with Particulate Matter] results in increased expression of IL6 mRNA] (PMID 32387680)
- the compound metabolite inhibits the reaction [[Tobacco Smoke Pollution co-treated with Particulate Matter] results in increased expression of and results in increased secretion of IL6 protein] (PMID 32387680)
- the compound metabolite inhibits the reaction [[Tobacco Smoke Pollution co-treated with Particulate Matter] results in increased expression of IL6 mRNA] (PMID 32387680)
- INA protein binds to the compound (PMID 21838287)
- the compound inhibits the reaction [INS protein results in increased phosphorylation of RPS6 protein] (PMID 28790194)
- Iodoacetamide inhibits the reaction [the compound results in increased metabolism of KEAP1 protein] (PMID 21391649)
- KEAP1 protein mutant form inhibits the reaction [the compound results in increased expression of and results in increased activity of NFE2L2 protein] (PMID 23589329)
- KEAP1 protein mutant form results in decreased susceptibility to the compound (PMID 23589329)
- KEAP1 protein promotes the reaction [the compound results in increased expression of and results in increased activity of NFE2L2 protein] (PMID 23589329)
- KEAP1 protein results in increased susceptibility to the compound (PMID 22558124)
- the compound inhibits the reaction [sodium arsenite affects the localization of KEAP1 protein] (PMID 23589329)
- the compound promotes the reaction [KEAP1 protein binds to NFE2L2 protein] (PMID 18417180)
- the compound promotes the reaction [NFE2L2 protein binds to KEAP1 protein] (PMID 22558124)
- [Genistein co-treated with the compound] results in decreased expression of KLF4 mRNA (PMID 29899271)
- LGALS1 protein binds to the compound (PMID 21838287)
- the compound inhibits the reaction [Pyruvaldehyde results in increased phosphorylation of MAPK1 protein] (PMID 25933243)
- the compound metabolite promotes the reaction [[Tobacco Smoke Pollution co-treated with Particulate Matter] results in increased phosphorylation of MAPK1 protein] (PMID 32387680)
- the compound promotes the reaction [[Tobacco Smoke Pollution co-treated with Particulate Matter] results in increased phosphorylation of MAPK1 protein] (PMID 32387680)
- the compound results in increased phosphorylation of and results in increased activity of MAPK1 protein (PMID 15896333)
- the compound inhibits the reaction [Pyruvaldehyde results in increased phosphorylation of MAPK3 protein] (PMID 25933243)
- the compound metabolite promotes the reaction [[Tobacco Smoke Pollution co-treated with Particulate Matter] results in increased phosphorylation of MAPK3 protein] (PMID 32387680)
- the compound promotes the reaction [[Tobacco Smoke Pollution co-treated with Particulate Matter] results in increased phosphorylation of MAPK3 protein] (PMID 32387680)
- the compound results in increased phosphorylation of and results in increased activity of MAPK3 protein (PMID 15896333)
- the compound inhibits the reaction [Pyruvaldehyde results in increased phosphorylation of MAPK8 protein] (PMID 25933243)
- the compound metabolite promotes the reaction [[Tobacco Smoke Pollution co-treated with Particulate Matter] results in increased phosphorylation of MAPK8 protein] (PMID 32387680)
- the compound promotes the reaction [[Tobacco Smoke Pollution co-treated with Particulate Matter] results in increased phosphorylation of MAPK8 protein] (PMID 32387680)
- the compound inhibits the reaction [Pyruvaldehyde results in increased phosphorylation of MAPK9 protein] (PMID 25933243)
- the compound metabolite promotes the reaction [[Tobacco Smoke Pollution co-treated with Particulate Matter] results in increased phosphorylation of MAPK9 protein] (PMID 32387680)
- the compound promotes the reaction [[Tobacco Smoke Pollution co-treated with Particulate Matter] results in increased phosphorylation of MAPK9 protein] (PMID 32387680)
- the compound inhibits the reaction [Estradiol results in increased activity of MBD2 protein] (PMID 30684530)
- the compound inhibits the reaction [Estradiol results in increased expression of MBD2 mRNA] (PMID 30684530)
- the compound inhibits the reaction [Genistein results in increased activity of MBD2 protein] (PMID 30684530)
- [the compound co-treated with Cadmium] results in increased expression of MDM2 mRNA (PMID 31035011)
- the compound results in increased expression of and results in increased activity of MGMT protein (PMID 16950796)
- [the compound co-treated with Cadmium] results in increased expression of MT2A mRNA (PMID 31035011)
- SIRT3 protein promotes the reaction [the compound results in increased phosphorylation of MTOR protein] (PMID 39291655)
- the compound inhibits the reaction [NCOR2 protein binds to NR1I2 protein] (PMID 29356861)
- 2-(4-morpholinyl)-8-phenyl-4H-1-benzopyran-4-one inhibits the reaction [the compound affects the localization of NFE2L2 protein] (PMID 30965051)
- 2-(4-morpholinyl)-8-phenyl-4H-1-benzopyran-4-one inhibits the reaction [the compound results in increased expression of NFE2L2 protein] (PMID 22019695)
- Acetylcysteine inhibits the reaction [the compound affects the localization of NFE2L2 protein] (PMID 22019695, 30965051)
- Acetylcysteine inhibits the reaction [the compound results in increased expression of NFE2L2 protein] (PMID 22019695)
- Acetylcysteine inhibits the reaction [the compound results in increased phosphorylation of and results in increased activity of NFE2L2 protein] (PMID 29792947)
- ammonium metavanadate affects the reaction [the compound affects the localization of NFE2L2 mRNA] (PMID 20599494)
- benzyloxycarbonylleucyl-leucyl-leucine aldehyde promotes the reaction [the compound results in increased expression of NFE2L2 protein] (PMID 22019695)
- cyanoginosin LR promotes the reaction [the compound affects the localization of NFE2L2 protein] (PMID 20600217)
- Cycloheximide inhibits the reaction [the compound results in increased expression of NFE2L2 protein] (PMID 22019695)
- Dactinomycin inhibits the reaction [the compound results in increased expression of NFE2L2 protein] (PMID 22019695)
- [Hydrocortisone results in increased activity of NR3C1 protein] inhibits the reaction [the compound results in increased activity of NFE2L2 protein] (PMID 22606287)
- NFE2L2 mutant form inhibits the reaction [the compound results in increased expression of NQO1 mRNA] (PMID 22807314)
- NFE2L2 mutant form inhibits the reaction [the compound results in increased expression of NQO1 protein] (PMID 20600217, 22807314)
- NFE2L2 mutant form inhibits the reaction [the compound results in increased expression of TXNRD1 mRNA] (PMID 22807314)
- NFE2L2 mutant form inhibits the reaction [the compound results in increased expression of TXNRD1 protein] (PMID 22807314)
- NFE2L2 protein affects the reaction [the compound results in increased expression of TXNRD1 protein] (PMID 35227738)
- NFE2L2 protein mutant form results in increased susceptibility to the compound (PMID 23589329)
- NFE2L2 protein results in increased susceptibility to the compound (PMID 20600217)
- Staurosporine inhibits the reaction [the compound results in increased expression of NFE2L2 protein] (PMID 30703377)
- the compound affects the localization of and results in increased activity of NFE2L2 protein (PMID 28733231)
- the compound affects the localization of and results in increased expression of NFE2L2 protein (PMID 22807314)
- the compound binds to and results in increased activity of NFE2L2 protein (PMID 20806931)
- the compound metabolite promotes the reaction [[Tobacco Smoke Pollution co-treated with Particulate Matter] results in increased activity of NFE2L2 protein] (PMID 32387680)
- the compound promotes the reaction [3,3'-diindolylmethane results in increased expression of NFE2L2 mRNA] (PMID 23583297)
- the compound promotes the reaction [3,3'-diindolylmethane results in increased expression of NFE2L2 protein] (PMID 23583297)
- the compound promotes the reaction [NFE2L2 protein results in increased expression of SREBF1 mRNA] (PMID 28796629)
- the compound promotes the reaction [SLC39A2 protein results in increased activity of NFE2L2 protein] (PMID 18385089)
- the compound promotes the reaction [[Tobacco Smoke Pollution co-treated with Particulate Matter] results in increased activity of NFE2L2 protein] (PMID 32387680)
- the compound results in decreased ubiquitination of and results in increased expression of and affects the localization of NFE2L2 protein (PMID 31299238)
- [the compound results in increased activity of NFE2L2 protein] which results in decreased susceptibility to Cisplatin (PMID 25159039)
- the compound results in increased expression of and affects the localization of NFE2L2 protein (PMID 24161444, 29155359, 30672058)
- the compound results in increased expression of and results in decreased degradation of NFE2L2 protein (PMID 22558124)
- the compound results in increased expression of and results in increased activity of NFE2L2 protein (PMID 22192953, 23589329)
- [the compound results in increased expression of and results in increased activity of NFE2L2 protein] which results in decreased susceptibility to Benzo(a)pyrene (PMID 22192953)
- the compound results in increased phosphorylation of and results in increased activity of NFE2L2 protein (PMID 29792947)
- the compound inhibits the reaction [Lipopolysaccharides promotes the reaction [NFKB1 protein binds to RELA protein]] (PMID 16890772)
- the compound inhibits the reaction [TNF protein affects the localization of NFKBIA protein] (PMID 35724838)
- the compound inhibits the reaction [Lipopolysaccharides results in increased degradation of NFKBIB protein] (PMID 16890772)
- NGF protein inhibits the reaction [the compound results in increased expression of NGFR mRNA] (PMID 29407470)
- NGF protein inhibits the reaction [the compound results in increased expression of NTRK1 mRNA] (PMID 29407470)
- NME1 protein binds to the compound (PMID 21838287)
- NME2P1 protein binds to the compound (PMID 21838287)
- the compound inhibits the reaction [Gemcitabine results in increased expression of NOTCH1 protein] (PMID 20940707)
- 3,3'-diindolylmethane promotes the reaction [the compound results in increased expression of NQO1 mRNA] (PMID 23583297)
- Acetylcysteine inhibits the reaction [the compound results in increased expression of NQO1 mRNA] (PMID 24646717)
- ammonium metavanadate inhibits the reaction [the compound results in increased expression of and results in increased activity of NQO1 protein] (PMID 20599494)
- ammonium metavanadate inhibits the reaction [the compound results in increased expression of NQO1 mRNA] (PMID 20599494)
- Cacodylic Acid promotes the reaction [the compound results in increased expression of and results in increased activity of NQO1 protein] (PMID 24161444)
- Cacodylic Acid promotes the reaction [the compound results in increased expression of NQO1 mRNA] (PMID 24161444)
- cyanoginosin LR promotes the reaction [the compound results in increased expression of NQO1 protein] (PMID 20600217)
- Estradiol inhibits the reaction [the compound results in increased expression of NQO1 mRNA] (PMID 23583297)
- Mercuric Chloride promotes the reaction [the compound results in increased expression of and results in increased activity of NQO1 protein] (PMID 21843634)
- Mercuric Chloride promotes the reaction [the compound results in increased expression of NQO1 mRNA] (PMID 21843634)
- monomethylarsonic acid promotes the reaction [the compound results in increased expression of and results in increased activity of NQO1 protein] (PMID 24161444)
- monomethylarsonic acid promotes the reaction [the compound results in increased expression of NQO1 mRNA] (PMID 24161444)
- the compound inhibits the reaction [2,2-dichloroacetyl chloride results in decreased expression of NQO1 protein] (PMID 33930529)
- the compound metabolite promotes the reaction [[Tobacco Smoke Pollution co-treated with Particulate Matter] results in increased expression of NQO1 mRNA] (PMID 32387680)
- the compound promotes the reaction [Cisplatin results in increased expression of NQO1 mRNA] (PMID 28959534)
- the compound promotes the reaction [[Tobacco Smoke Pollution co-treated with Particulate Matter] results in increased expression of NQO1 mRNA] (PMID 32387680)
- the compound results in increased expression of and results in increased activity of NQO1 protein (PMID 20599494, 21843634, 24161444)
- Tetrachlorodibenzodioxin promotes the reaction [the compound results in increased expression of NQO1 mRNA] (PMID 23583297)
- trimethylarsine oxide promotes the reaction [the compound results in increased expression of and results in increased activity of NQO1 protein] (PMID 24161444)
- trimethylarsine oxide promotes the reaction [the compound results in increased expression of NQO1 mRNA] (PMID 24161444)
- the compound inhibits the reaction [3,3',4,5'-tetrahydroxystilbene results in increased activity of NR1I2 protein] (PMID 29933105)
- the compound inhibits the reaction [acacetin results in increased activity of NR1I2 protein] (PMID 29933105)
- the compound inhibits the reaction [alpha-methylepinine results in decreased expression of NR1I2 mRNA] (PMID 21871945)
- the compound inhibits the reaction [Genistein results in increased activity of NR1I2 protein] (PMID 29933105)
- the compound inhibits the reaction [Resveratrol results in increased activity of NR1I2 protein] (PMID 29933105)
- the compound inhibits the reaction [Rifampin results in increased activity of NR1I2 protein] (PMID 29933105)
- the compound inhibits the reaction [Pyruvaldehyde results in decreased expression of NTRK2 protein] (PMID 25933243)

Compound: sulforaphane (MeSH C016766)
